OLFM4: innate immunity interactions
Curated in InnateDB. Organism: Homo sapiens.

OLFM4 physically interacts with NDUFA13 (physical interaction). two hybrid, PMID 15059901; anti tag coimmunoprecipitation, kidney cell line, PMID 15059901